A mathematical model


Rules and equations
- d(ES)/dt = k1 * E * S - k_1 * ES - k2 * ES + k_2 * E * P
- d(SP)/dt = k3 * S * P - k_3 * SP
- k_1 = Ks * k1
- k_2 = k2 / Kp
- k_3 = Ki * k3
- d(S)/dt = k_1 * ES + k_3 * SP - k1 * E * S - k3 * S * P
- d(P)/dt = k2 * ES + k_3 * SP - k_2 * E * P - k3 * S * P
- E = Etot - ES

Parameters
Ks = 0.1 uM; Kp = 1e+06 uM; S = 1 uM; P = 0 uM; Ki = 0.1 uM; k3 = 10 1/(uM*s); k2 = 0.01 1/s; k1 = 100 1/(uM*s); SP = 0 uM; ES = 0 uM; Etot = 0.1 uM

This is Feedback_Inhibition_1 (Physiome JSim model).



MODEL NUMBER: 0139 MODEL NAME: Feedback_Inhibition SHORT DESCRIPTION: This model shows an enzymatic reaction in which the product acts as an inhibitor to reduce the reaction progress. ***************************************************************************** F E E D B A C K I N H I B I T O R ***************************************************************************** End of PROGRAM O N E E N Z Y M E R E V E R S I B L E FIGURE: This model represents the single enzyme reversible reaction shown below:
k1 --> k2 --> S + E <-----------> ES <-----------> P + E <-- k_1 <-- k_2
DETAILED DESCRIPTION: In this reaction, we start with an enzyme and substrate along with a product. The enzyme and substrate bond, however, since the reaction goes to equilibrium, the product also bonds with the substrate forming an inhibitor to the formation of pure product.
SHORTCOMINGS/GENERAL COMMENTS: - Specific inadequacies or next level steps
KEY WORDS: Enzyme, Substrate, Product, Inhibitor, enzymatic reactions
REFERENCES: Bassingthwaighte JB.: Enzymes and Metabolic Reactions, Chapter 10 in "Transport and Reactions in Biological Systems"
REVISION HISTORY: Original Author : JBB Date: 06/12/08 Revised by : Date: Revision: 1) description of revision 2) description of revision 3) description of revision
This software was developed with support from NIH grant HL073598. Please cite this grant in any publication for which this software is used and send one reprint to the address given above.